EC 1.10.1.1: trans-acenaphthene-1,2-diol dehydrogenase (BRENDA)
Reaction: (+/-)-trans-acenaphthene-1,2-diol + 2 NADP+ = acenaphthenequinone + 2 NADPH + 2 H+
Class: Oxidoreductases > Acting on diphenols and related substances as donors > With NAD+ or NADP+ as acceptor
Synonyms: dehydrogenase, trans-acenaphthylene-1,2-diol, trans-1,2-acenaphthenediol dehydrogenase

Protein:
- Canis lupus familiaris, Cavia porcellus, Felis catus, Mesocricetus auratus, Mus musculus, Oryctolagus cuniculus, Rattus norvegicus [Hopkins 1973, Drummond 1972]

Natural substrates and products:
- (-)-trans-acenaphthene-1,2-diol + NADP+ -> acenaphthenequinone + NADPH; Cavia porcellus, Mus musculus, Oryctolagus cuniculus, Canis lupus familiaris, Mesocricetus auratus, Felis catus [Hopkins 1973]
- (-)-trans-acenaphthene-1,2-diol + NADP+ -> acenaphthenequinone + NADPH (inactive with (+)-form); Rattus norvegicus [Hopkins 1973]

Substrates and products:
- 1-acenaphthenol + NADP+ -> 1-acenaphthenone + NADPH; Cavia porcellus, Mus musculus, Rattus norvegicus, Oryctolagus cuniculus, Canis lupus familiaris, Mesocricetus auratus, Felis catus [Hopkins 1973]
- trans-1,2-dihydronaphthalene-1,2-diol + NADP+ -> 1,2-naphthoquinone + NADPH; Cavia porcellus, Mus musculus, Rattus norvegicus, Oryctolagus cuniculus, Canis lupus familiaris, Mesocricetus auratus, Felis catus [Hopkins 1973]

Cofactors:
- NADP+ (inactive with NAD+); Rattus norvegicus [Hopkins 1973]

Metals and ions:
- Mg2+ (activation); Rattus norvegicus [Hopkins 1973]

Activators (+):
- ethanol (activation); Rattus norvegicus [Hopkins 1973]

Inhibitors (-):
- (+)-trans-Acenaphthene-1,2-diol; Rattus norvegicus [Hopkins 1973]
- 2,4-Dichlorophenol (75% inhibition at 1 mM); Rattus norvegicus [Hopkins 1973]
- catechol (75% inhibition at 1 mM); Rattus norvegicus [Hopkins 1973]
- Hg2+ (100% inhibition at 0.1 mM); Rattus norvegicus [Hopkins 1973]
- KCN (70% inhibition at 5 mM); Rattus norvegicus [Hopkins 1973]
- NADPH; Rattus norvegicus [Hopkins 1973]
- p-chloromercuribenzoate (100% inhibition at 0.25 mM); Rattus norvegicus [Hopkins 1973]

Localisation:
- cytosol; Cavia porcellus, Mus musculus, Rattus norvegicus, Oryctolagus cuniculus, Canis lupus familiaris, Mesocricetus auratus, Felis catus [Hopkins 1973]

Source tissue:
- liver; Cavia porcellus, Mus musculus, Rattus norvegicus, Oryctolagus cuniculus, Canis lupus familiaris, Mesocricetus auratus, Felis catus [Hopkins 1973, Drummond 1972]

References:
[Hopkins 1973] Hopkins, R.P.; Drummond, E.C.; Callaghan, P. Dehydrogenation of trans-acenaphthene-1,2-diol by liver cytosol preparations (1973), Biochem. Soc. Trans., 1, 989-991.
[Drummond 1972] Drummond, E.C.; Callaghan, P.; Hopkins, R.P. Metabolic dehydrogenation of cis- and trans-acenaphthene-1,2-diol (1972), Xenobiotica, 2, 529-538.